Ortholog: protease IV
KEGG ortholog K04773
Symbol: sppA
EC: 3.4.21.-

## Functional classification
  KEGG Orthology (KO) > Brite Hierarchies > Protein families: metabolism > Peptidases and inhibitors
  Peptidases and inhibitors > Serine peptidases > Family S49: protease IV family

## Genes in model organisms
  Arabidopsis thaliana (thale cress): SPPA
  Escherichia coli K-12 MG1655: sppA
  Bacillus subtilis subsp. subtilis 168: sppA
  Oryza sativa japonica (Japanese rice): 4330599
  Mycobacterium tuberculosis H37Rv: sppA
  Pseudomonas aeruginosa PAO1: PA2973
  Synechocystis sp. PCC 6803: sppA

## Cross-references
  COG: COG0616

## References
  Ichihara S et al. Molecular cloning and sequencing of the sppA gene and characterization of the encoded protease IV, a signal peptide peptidase, of Escherichia coli. J Biol Chem 261:9405-11 (1986) PMID:3522590
  Wang P et al. Escherichia coli signal peptide peptidase A is a serine-lysine protease with a lysine recruited to the nonconserved amino-terminal domain in the S49 protease family. Biochemistry 47:6361-9 (2008) doi:10.1021/bi800657p
